Regulon: Glycine regulon
Species: Streptococcus mutans UA159
Database: RegPrecise 3
Biological process: Glycine metabolism
Effector: Glycine
Regulator family: RF00504
Regulog: Glycine - Streptococcaceae
Regulator type: RNA regulatory element
Size: 1 genes in 1 operons
Method: comparative genomics reconstruction; positions are relative to the first gene's start codon

Regulated operons:
Operon glyP
  Element: GACGGACTTCTGGAG... at -195 (score 65)
  glyP (SMU.1175): Sodium/glycine symporter GlyP
